Fulvestrant
Sparidae, Comparative Toxicogenomics Database, MeSH D000077267

Fulvestrant binds to protein:
- ESR1, ESR2 (PMID 19913605)
